Menaquinone biosynthesis in Leifsonia xyli subsp. xyli (strain CTCB07)

Class: Quinol/quinone metabolism

Member: 2-succinyl-5-enolpyruvyl-6-hydroxy-3-cyclohexene-1-carboxylate synthase, gene menD (Lxx01490), UniProt Q6AHC2, EC 2.2.1.9
  isochorismate + 2-oxoglutarate + H(+) = 5-enolpyruvoyl-6-hydroxy-2-succinyl-cyclohex-3-ene-1-carboxylate + CO2 [RHEA:25593]
  Cofactors: Mg(2+), Mn(2+), thiamine diphosphate
  Function: Catalyzes the thiamine diphosphate-dependent decarboxylation of 2-oxoglutarate and the subsequent addition of the resulting succinic semialdehyde-thiamine pyrophosphate anion to isochorismate to yield 2-succinyl-5-enolpyruvyl-6-hydroxy-3-cyclohexene-1-carboxylate (SEPHCHC).
  Evidence for the pathway: by sequence model
